Molecular signaling pathways implicated in neuroblastoma
Molecular targeting therapies for neuroblastoma: Progress and challenges. Atif Zafar, et al. Med Res Rev. ;41(2):961-1021. PMC7906923, F1

Overview of the molecular signaling pathways implicated in neuroblastoma. The signaling pathways described to play a role in neuroblastoma cells are (1) PI3K/AKT/mTOR pathway—promotes NB cell survival and chemoresistance; (2) Wnt signaling, which is involved in drug resistance, stemness, and increases MYCN levels; (3) p53‐MDM2 pathway, where MDM2 inhibits p53 activity, promotes angiogenesis, increases MYCN translation, and promotes drug resistance. Single nucleotide polymorphisms (i.e., SNP309) and gene amplification increase MDM2 expression. In the p53‐MDM2 pathway, activated p53 is involved in apoptosis and growth arrest; (4) ALK signaling activates PI3K/AKT/mTOR, RAS‐MAPK, and MYCN expression, and an ALK(R1275Q) mutant inhibits the expression of BM‐ and ECM‐associated genes; (5) RAS‐MAPK signaling promotes the survival of neuroblastoma cells and is activated by EGFR signaling; (6) TrkB signaling activates the PIK/AKT/mTOR signaling; (7) MYCN signaling promotes NB cell proliferation and activates MDM2 expression. Gray boxes in the figure represent genetic aberrations (i.e., gene amplification, point mutations, translocations, and deletions) and promoter methylation, and yellow boxes represent downstream biological phenotypes (i.e., survival, chemoresistance, angiogenesis, apoptosis, cell cycle arrest, proliferation, and stemness) in neuroblastoma cells. AKT, protein kinase B; ALK, anaplastic lymphoma kinase; BDNF, brain‐derived neurotrophic factor; BM, basement membrane; ECM, extracellular matrix; EGFR, epidermal growth factor receptor; ERK, extracellular signal‐regulated kinase; FZD1, frizzled‐1; FZD6, Frizzled‐6; HBP1, HMG‐Box transcription factor 1; HIF, hypoxia‐inducible factor; MDR, multidrug resistance; MDM2, mouse double minute 2 homolog; MEK, mitogen‐activated protein; mTOR, mammalian target of rapamycin; NB, neuroblastoma; PI3K, phosphatidylinositol‐3‐kinase; RAS, rat sarcoma; TrKB, tropomyosin receptor kinase B; VEGF, vascular endothelial growth factor [Color figure can be viewed at wileyonlinelibrary.com]

Automatic matches of the figure's words to Homo sapiens gene names (unchecked): EGFR, ALK, BDNF, FZD1, FZD6, CTNNB1, HBP1, MTOR, MYCN, MDM2, HIF1A
Automatic matches of the figure's words to Mus musculus gene names (unchecked): Egfr, Alk, Bdnf, Fzd1, Fzd6, Ctnnb1, ras, Hbp1, Mtor, Mycn, Mdm2, Hif1a
